Possible Homo sapiens genes, matched automatically to the figure's text: BCL2A1, TBCE, PPAT, CNTN2, FANCD2, NDUFAB1

Caption: Simplified scheme of the reactions involved in triacylglycerol biosynthesis in seeds of Arabidopsis thaliana.Fatty acids are synthesised in the plastids, and 16:0 and 18:1 are massively exported toward the cytosolic compartment as CoA esters. Glycerol backbones are derived from cytosolic dihydroxyacetone phosphate (DHAP) through the action of glycerol-3-phosphate dehydrogenase. The enzymes of the Kennedy pathway catalyse triacylglycerol assembly in the endoplasmic reticulum. The contribution of the acyl-CoA independent phospholipid:diacylglycerol acyltransferase (PDAT) is presented. ER, endoplasmic reticulum; FAD2, oleoyl desaturase; FAD3, linoleoyl desaturase. Letters in a diamond indicate metabolic links with pathways presented on figures 2 and 3
Paper: Storage Reserve Accumulation in Arabidopsis: Metabolic and Developmental Control of Seed Filling. Sébastien Baud, et al. Arabidopsis Book. 2008;6:e0113. PMC3243342, F4
Pathway figure: Simplified scheme of the reactions involved in triacylglycerol biosynthesis in seeds of Arabidopsis thaliana.Fatty acids are synthesised in the plastids, and 16:0 and 18:1 are massively exported toward the cytosolic compartment as CoA esters
